zeta-inhibitory peptide
Rattus norvegicus, Comparative Toxicogenomics Database, MeSH C568285

Zeta-inhibitory peptide results in decreased phosphorylation of protein alternative form:
- Prkcz (PMID 27899695)

Effects on cell and tissue processes:
- zeta-inhibitory peptide inhibits the reaction [Acids results in increased behavioral response to chemical pain], in Foot (PMID 27899695)
- zeta-inhibitory peptide inhibits the reaction [Capsaicin results in increased behavioral response to chemical pain], in Foot (PMID 27899695)
- zeta-inhibitory peptide inhibits the reaction [Formaldehyde results in increased behavioral response to formalin induced pain], in Foot (PMID 27899695)
